XDH (Homo sapiens): relations recorded in HumanCyc
These relations were computed from reaction records, so a cited paper may support only one of the underlying steps.

XDH catalyses a step that precedes the step catalysed by CAT [PMID 6094556, 8670112, 8769411, 10666617, 12637268, 12872997 and 6 more]; EPX [PMID 6094556]; GPX1 [PMID 807573, 3457020, 5549561, 6094556, 8204670, 8428933 and 7 more]; GPX2 [PMID 807573, 3457020, 6094556, 8428933, 8670112, 16401067 and 5 more]; GPX3 [PMID 3619451, 3668526, 6094556]; GPX5 [PMID 6094556]; GPX6 [PMID 6094556]; GPX7 [PMID 6094556, 22157330]; GPX8 [PMID 6094556]; LPO [PMID 6094556]; PRDX1 [PMID 6094556, 8670112, 10514471, 12161445, 12714747, 15105503 and 4 more]; PRDX2 [PMID 6094556, 8670112, 10514471, 17301077, 17519234, 21385867 and 1 more]; PXDN [PMID 6094556]; PXDNL [PMID 6094556]; SOD1 [PMID 2853161]; SOD2 [PMID 10334867, 15964507, 16619034, 17895890, 18930813, 19265433 and 3 more]; SOD3 [PMID 16087389]; SULT1C3; SULT1E1; TPO [PMID 6094556].
XDH controls consumption of organic molecule.
XDH controls production of alcohol; hydrogen peroxide [PMID 6094556, 8670112, 12637268, 17301077, 18538891, 18538892 and 1 more]; superoxide [PMID 19555678].